Reaction: H2O + Canavanine <-> NH3 + 2-Amino-4-ureidobutyric acid (SABIO-RK)
MetaNetX Reaction: MNXR172440

Mycoplasma arthritidis: arginine deiminase (EC 3.5.3.6), arcA (Q9RND4). Source: Arginine deiminase from Mycoplasma arthritidis. Structure-activity relationships among substrates and competitive inhibitors (PMID 681336).
  Canavanine + H2O => 2-Amino-4-ureidobutyric acid + NH3; rate law Michaelis-Menten; pH 7.2, 25 °C; Km(Canavanine) 4.4e-05 M, concentration(unknown compound) 0.00031 to 0.00186 mg/ml